Reaction: nicotinate beta-D-ribonucleotide (MNXM1108016) = alpha-D-ribofuranose 5-phosphate (MNXM1363910) + nicotinate (MNXM274)
Not balanced or not checked.
Compounds:
- nicotinate beta-D-ribonucleotide (MNXM1108016; chebi:57502), C11H12NO9P, charge -2, SMILES O=C([O-])C1=CC=C[N+]([C@@H]2O[C@H](COP(=O)([O-])[O-])[C@@H](O)[C@H]2O)=C1
- alpha-D-ribofuranose 5-phosphate (MNXM1363910; chebi:18189), C5H11O8P, charge 0, SMILES O=P(O)(O)OC[C@H]1O[C@H](O)[C@H](O)[C@@H]1O
- nicotinate (MNXM274; chebi:32544), C6H4NO2, charge -1, SMILES O=C([O-])C1=CN=CC=C1

The same reaction in each source database:
- ModelSEED: Nicotinate ribonucleotide = ribose-5-phosphate + Niacin

Names: RXN-8444; reac_1116

Source identifiers: ModelSEED rxn30965
MetaNetX MNXR179540
